MNXR198150: hydrogenobyrinic-acid-a,c-diamide:cobalt cobalt-ligase (ADP-forming)

Reaction: Hydrogenobyrinate diamide + ATP + Co(2+) + H2O = 4 H(+) + ADP + Cob(II)yrinate diamide + phosphate
Mass and charge balanced.
EC numbers: 6.6.1.2 (cobaltochelatase)

The same reaction in each source database:
- ModelSEED rxn03542 (hydrogenobyrinic-acid-a,c-diamide:cobalt cobalt-ligase (ADP-forming); CobNCobST; CobNST; cobaltochelatase; hydrogenobyrinic acid a,c-diamide cobaltochelatase): H2O + ATP + Co2+ + Hydrogenobyrinate diamide = ADP + Phosphate + 5 H+ + Cob(II)yrinate diamide
- ModelSEED rxn10476 (hydrogenobyrinic-acid-a,c-diamide:cobalt cobalt-ligase (ADP-forming); CobNCobST; CobNST; R05227; cobaltochelatase; hydrogenobyrinic acid a,c-diamide cobaltochelatase): H2O + ATP + Co2+ + Hydrogenobyrinate diamide = ADP + Phosphate + 5 H+ + Cob(II)yrinate diamide
